RHEA:22696: androst-4-ene-3,17-dione monooxygenase

Enzyme classification: EC 1.14.99.12, androst-4-ene-3,17-dione monooxygenase
Equation: androst-4-ene-3,17-dione + AH2 + O2 = testololactone + A + H2O
Left side:
- androst-4-ene-3,17-dione: CHEBI:16422; formula C19H26O2, charge 0; SMILES C[C@]12CCC(=O)C=C1CC[C@@H]1[C@@H]2CC[C@]2(C)C(=O)CC[C@@H]12
- AH2 [hydrogen donor]: CHEBI:17499; formula H2R, charge 0; SMILES [H]*[H]
- O2 [dioxygen]: CHEBI:15379; formula O2, charge 0; SMILES O=O
Right side:
- testololactone: CHEBI:18084; formula C19H26O3, charge 0; SMILES C[C@]12CCC(=O)C=C1CC[C@@H]1[C@@H]2CC[C@]2(C)OC(=O)CC[C@@H]12
- A [hydrogen acceptor]: CHEBI:13193; formula R, charge 0; SMILES *
- H2O [water]: CHEBI:15377; formula H2O, charge 0; SMILES O
Reaction SMILES (left to right): [H][C@@]12CCC3=CC(=O)CC[C@]3(C)[C@@]1([H])CC[C@]1(C)C(=O)CC[C@@]21[H].[H]*[H].O=O>>[H][C@@]12CCC3=CC(=O)CC[C@]3(C)[C@@]1([H])CC[C@]1(C)OC(=O)CC[C@@]21[H].*.[H]O[H]
Status: approved, chemically balanced.
Gene Ontology function: GO:0047096 androst-4-ene-3,17-dione monooxygenase activity
Cross-references: MetaCyc 1.14.99.12-RXN; KEGG R01833

Literature: PMID:13985909
